Curated chemical-gene interactions, Comparative Toxicogenomics Database
Organism: Homo sapiens

The compound results in increased expression of mRNA:
- BBC3, BIRC5, CASP10, CASP3, CASP7, CASP8, CASP9, CCND1, CDKN1A, CYP2C9, DIABLO, MAPK8, MAPK9, PARP1, PRKAB1, TNFRSF10B, TNFRSF25, TRADD, WEE1 (PMID 29990575)
- BAK1, FADD, FAS, FASLG, TNF, TNFRSF1A, TP53 (PMID 22334414)
- BAD, BAX, CDKN1B, CDKN2A, CYCS, FOXO1 (PMID 33359023)

The compound results in decreased expression of mRNA:
- APAF1, CASP3, CASP8, CASP9, CCNA2, CCND1, CCNE1, CDK2, CDK4, CDK6, CHEK1, PARP1 (PMID 33359023)
- AKT1, BCL2, CCNB1, CDK1, CHEK2, MTOR, PIK3CB, RPS6KB1 (PMID 29990575)
- BCL2L1, BID (PMID 22334414)
- ABCB1 (PMID 24680847)

The compound results in increased expression of protein:
- BAK1, BAX, FADD, FAS, FASLG, TNF, TRAF1 (PMID 22334414)
- CASP3, CASP8, CASP9, CDKN1A, TNFRSF1A, TP53 (PMID 29990575)
- BBC3, CDKN1B, CDKN2A (PMID 33359023)
- CTNNB1, ESR1, ESR2 (PMID 24742230)

The compound results in decreased expression of protein:
- CASP3, CASP9, CCNA2, CCND1, CCNE1, CDK2, CDK6, CHEK1, PARP1 (PMID 33359023)
- BCL2L1, CCNB1, CDK1, CHEK2 (PMID 29990575)
- BCL2, BID (PMID 22334414)
- ABCB1 (PMID 24680847)

The compound results in increased activity of protein:
- CASP3, CASP8 (PMID 22334414)

The compound results in decreased degradation of protein:
- NFKBIA (PMID 24680847)

Interactions in context:
- the compound inhibits the reaction [TGFB1 protein results in increased phosphorylation of AKT1 protein] (PMID 35481609)
- the compound inhibits the reaction [VEGFA protein results in increased phosphorylation of AKT1 protein] (PMID 25111127)
- benzyloxycarbonyl-isoleucyl-glutamyl-threonyl-aspartic acid fluoromethyl ketone inhibits the reaction [the compound results in increased expression of CASP3 protein] (PMID 29990575)
- benzyloxycarbonyl-leucyl-glutamyl-histidyl-aspartic acid fluoromethyl ketone inhibits the reaction [the compound results in increased expression of CASP3 protein] (PMID 29990575)
- the compound results in decreased expression of and results in increased cleavage of CASP8 protein (PMID 33359023)
- the compound inhibits the reaction [VEGFA protein results in increased phosphorylation of KDR protein] (PMID 25111127)
- the compound inhibits the reaction [VEGFA protein results in increased phosphorylation of MAPK1 protein] (PMID 25111127)
- the compound inhibits the reaction [VEGFA protein results in increased phosphorylation of MAPK3 protein] (PMID 25111127)
- the compound inhibits the reaction [VEGFA protein results in increased phosphorylation of PTK2 protein] (PMID 25111127)
- the compound inhibits the reaction [VEGFA protein results in increased phosphorylation of SRC protein] (PMID 25111127)

Effects on cell and tissue processes:
- the compound results in increased alkaline phosphatase activity, in Osteoblasts, Cell Line (PMID 24742230)
- the compound results in increased apoptotic process, in Endometrium, Cell Line, Tumor (PMID 33359023)
- the compound results in decreased cell migration, in Human Umbilical Vein Endothelial Cells (PMID 25111127)
- the compound results in decreased cell population proliferation, in Endothelium, Cell Line, Transformed (PMID 25111127)
- the compound results in decreased cell population proliferation, in Human Umbilical Vein Endothelial Cells (PMID 25111127)
- the compound results in increased cell population proliferation, in Osteoblasts, Cell Line (PMID 24742230)
- the compound results in decreased cellular metabolic process, in Endometrium, Cell Line, Tumor (PMID 33359023)
- [the compound affects negative regulation of mitotic cell cycle] which results in increased G0 to G1 transition, in Endometrium, Cell Line, Tumor (PMID 33359023)
- [the compound affects negative regulation of mitotic cell cycle] which affects G2/M transition of mitotic cell cycle, in Endometrium, Cell Line, Tumor (PMID 33359023)
- the compound results in increased negative regulation of cell population proliferation, in Stomach, Cell Line, Tumor (PMID 22334414)
- the compound results in increased negative regulation of cell population proliferation, in Hep G2 Cells (PMID 29990575)
- the compound results in increased negative regulation of G2/M transition of mitotic cell cycle, in Hep G2 Cells (PMID 29990575)
- the compound affects negative regulation of mitotic cell cycle, in Endometrium, Cell Line, Tumor (PMID 33359023)
- the compound results in increased osteoblast differentiation, in Osteoblasts, Cell Line (PMID 29408431)
- benzyloxycarbonyl-isoleucyl-glutamyl-threonyl-aspartic acid fluoromethyl ketone inhibits the reaction [the compound results in increased positive regulation of apoptotic process], in Hep G2 Cells (PMID 29990575)
- benzyloxycarbonyl-leucyl-glutamyl-histidyl-aspartic acid fluoromethyl ketone inhibits the reaction [the compound results in increased positive regulation of apoptotic process], in Hep G2 Cells (PMID 29990575)
- the compound results in increased positive regulation of apoptotic process, in Hep G2 Cells (PMID 29990575)
- the compound results in increased positive regulation of reactive oxygen species biosynthetic process, in Hep G2 Cells (PMID 29990575)
- the compound results in increased positive regulation of release of cytochrome c from mitochondria, in Stomach, Cell Line, Tumor (PMID 22334414)
- the compound affects reactive oxygen species metabolic process, in Endometrium, Cell Line, Tumor, Intracellular Space (PMID 33359023)
- [the compound affects reactive oxygen species metabolic process] which results in increased abundance of Reactive Oxygen Species, in Endometrium, Cell Line, Tumor, Intracellular Space (PMID 33359023)
- the compound affects regulation of mitochondrial membrane potential, in Endometrium, Cell Line, Tumor, Mitochondria (PMID 33359023)

Compound: dioscin (MeSH C019357)
